# (+)-pulegone reductase
KEGG reaction R06420

[Equation]
Pulegone + NADPH + H+ <=> (+)-Isomenthone + NADP+

[Compounds]
  NADPH (C00005, C21H30N7O17P3)
  NADP+ (C00006, C21H29N7O17P3)
  H+ (C00080, H)
  Pulegone (C09893, C10H16O)
  (+)-Isomenthone (C11952, C10H18O)

[Substrate-product pairs]
  Pulegone / (+)-Isomenthone (RC01510)

[Pathways]
  Monoterpenoid biosynthesis (map00902)
  Biosynthesis of secondary metabolites (map01110)

[Enzymes]
  (+)-pulegone reductase (EC 1.3.1.81)

[Orthologs]
  (+)-pulegone reductase (K15092)

[Cross-references]
  RHEA: 25648
